Organism: Homo sapiens

Regulation collected from pathway and interaction resources:
- Signalling regulators without a cited paper, each activates [this gene product]: NFATC1 [Wang]
- AR (Androgen receptor) regulates transcription of [this gene product] [HTRIdb; PMID 20610535]
- FOXP3 (Forkhead box protein P3) regulates transcription of [this gene product] [HTRIdb; PMID 20554955]
- PPARA (Peroxisome proliferator-activated receptor alpha) induces transcription of [this gene product] [ExTRI, NTNU.Curated; PMID 24164426]
- PPARG (Peroxisome proliferator-activated receptor gamma) induces transcription of [this gene product] [ExTRI, NTNU.Curated; PMID 24164426]
- STAT6 (Signal transducer and activator of transcription 6) regulates transcription of [this gene product] [PAZAR; PMID 21828071]
- Binding partners, no direction known: ATG10 [SPIKE; PMID 20562859]; SMYD1 [HINT, IntAct, Lit-BM-17; PMID 33961781, 23455924]

Intercellular roles and location: intracellular

Target: ADSS2
Identifier: P30520
Protein name: Adenylosuccinate synthetase isozyme 2